Griseorhodin A biosynthetic gene cluster (DoBISCUIT) (part 1 of 2)

Organism: Streptomyces sp. JP95; strain JP95

Genes, in cluster order
- grhR1 (Griseo_00010, AF509565 1245-2066, +): putative transcriptional regulator. SARP family; 4.1 transcriptional regulator
- grhR2 (Griseo_00020, AF509565 2296-3117, +): putative transcriptional regulator. SARP family; 4.1 transcriptional regulator
  PMID 12323376: A gene cluster from a marine Streptomyces encoding the biosynthesis of the aromatic spiroketal polyketide griseorhodin A. (Chem Biol. , 2002) Curator's comment: griseorhodin A生合成gene clusterのクローニング、シークエンス、異種性発現。 grhR2: Transcriptional activator 配列解析のみ。 GrhR1 and GrhR2はSARP familyのtranscriptional activatorsに似ている。 SARPsは下流遺伝子の転写を活性化するためpromoter領域に結合し、しばしばregulationに関連したTTA codonを含むがgrhR1 or grhR2には存在しない。 Related Reference ACC P25047 NITE Adria_00210 PmId PMID 1729206: Regulation of secondary metabolism in Streptomyces spp. and overproduction of daunorubicin in Streptomyces peucetius. (J Bacteriol. , 1992) PMID 7868593: Functional characterization and transcriptional analysis of the dnrR1 locus, which controls daunorubicin biosynthesis in Streptomyces peucetius. (J Bacteriol. , 1995) PMID 8971703: Purification and characterization of the DNA-binding protein DnrI, a transcriptional factor of daunorubicin biosynthesis in Streptomyces peucetius. (Mol Microbiol. , 1996) PMID 16545946: Feedback regulation of doxorubicin biosynthesis in Streptomyces peucetius. (Res Microbiol. , 2006) PMID 20529134: Modulation of dnrN expression by intracellular levels of DnrO and daunorubicin in Streptomyces peucetius. (FEMS Microbiol Lett. , 2010) PMID 20158521: Daunorubicin efflux in Streptomyces peucetius modulates biosynthesis by feedback regulation. (FEMS Microbiol Lett. , 2010) Curator's comment: Blast 15th, id54%, 1e-69 Streptomyces peucetius_dnrI Regulatory protein dnrI -- [PMID
- grhD (Griseo_00030, AF509565 3315-4130, +): putative type II thioesterase. type II thioesterase; 1.4 Other
  PMID 12323376: A gene cluster from a marine Streptomyces encoding the biosynthesis of the aromatic spiroketal polyketide griseorhodin A. (Chem Biol. , 2002) PMID 19175308: Cleavage of four carbon-carbon bonds during biosynthesis of the griseorhodin a spiroketal pharmacophore. (J Am Chem Soc. , 2009) Curator's comment: [PMID: 12323376](2002) griseorhodin A生合成gene clusterのクローニング、シークエンス、異種性発現。 grhD: Thioesterase 配列解析のみ。 -- [PMID: 19175308](2009) grhD mutantでもgriseorhodin A産生可能。 Related Reference ACC Q7BUF9 NITE Rifam_00540 PmId PMID 19103602: Structure and functional analysis of RifR, the type II thioesterase from the rifamycin biosynthetic pathway. (J Biol Chem. , 2009) Curator's comment: Blast 190th, id32%, 1e-19 Amycolatopsis mediterranei_rifR RifR [DoBISCUIT]type II thioesterase RifRは、acyl-CoAsよりacyl carrier domainのphosphopantetheinyl armからのacyl unitsを加水分解する(Steady-state kinetics)。 helical lidの運動が、RifR active siteへの基質のアクセスを調節する(立体構造解析)。 RifRはCoA基質よりACP基質への反応を好む。これはtype II thioesteraseがcarrier domainsから異常unitsを除くようなhousekeeping functionsをすると考えられていることに一致する。
- grhC (Griseo_00040, AF509565 4323-4583, +): polyketide synthase acyl carrier protein subunit. type II PKS; 1.1 PKS
  domain order (lower case is inactive): ACP
  PMID 12323376: A gene cluster from a marine Streptomyces encoding the biosynthesis of the aromatic spiroketal polyketide griseorhodin A. (Chem Biol. , 2002) Curator's comment: griseorhodin A生合成gene clusterのクローニング、シークエンス、異種性発現。 GrhC: ACP 配列解析のみ。 PKS KS and CLF subunitとは離れて26kb上流にある。 --- http://hss.ulb.uni-bonn.de/2012/2790/2790.htm "Investigations on the early biosynthetic steps of griseorhodin A" (学位論文) grhA, grhB, grhC, grhE, grhT, grhQをクローニングして、S.albusでの異種性発現に利用しているが、うまくいっていない。 grh cluster内cyclases GrhT or GrhQのdeletionは生合成を廃止し、polyketidesは検出されなかった。 ΔgrhH-P mutantでは早期中間体形成が見られたが、ΔgrhH-Q mutantではgriseorhodin A生合成がなかった。 これらの結果から、griseorhodin A生合成における早期のpolyketide組み立てには多酵素複合体形成が必要であると述べている。 Related Reference ACC Q9X463 NITE Naphcy_00030 PmId PMID 10206788: Isolation and characterization of the naphthocyclinone gene cluster from Streptomyces arenae DSM 40737 and heterologous expression of the polyketide synthase genes. (Gene. , 1999) Curator's comment: Blast 10th, id48%, 2e-10 Streptomyces arenae_ncnC Acyl carrier protein NcnC: PKS acyl carrier protein minimal PKS ACPとして異種性発現実験に使用している。 ACC Q54219 NITE Griseu_00030 PmId PMID 8169211: Cloning, sequencing, and analysis of the griseusin polyketide synthase gene cluster from Streptomyces griseus. (J Bacteriol. , 1994) PMID 9108302: Post-translational modification of heterologously expressed Streptomyces type II polyketide synthase acyl carrier proteins. (FEBS Lett. , 1997) PMID 9738947: Acylation of Streptomyces type II polyketide s
- grhE (Griseo_00050, AF509565 4744-5715, +): putative cyclase/dehydratase. 5.1 general function
  PMID 12323376: A gene cluster from a marine Streptomyces encoding the biosynthesis of the aromatic spiroketal polyketide griseorhodin A. (Chem Biol. , 2002) Curator's comment: [PMID:12323376](2002) griseorhodin A生合成gene clusterのクローニング、シークエンス、異種性発現。 grhE: CYC grh clusterには、1st ring形成に関して ・C-9で還元された基質をC7-C12間で環化するActVII typeのGrhE ・非還元基質をC9-C14間で環化するTcmN typeのGrhT-N末 の両typeのaromataseがある。これは前例がない。 理論上は異なった環化の産物が混合しているはずだが、抽出液からはActVII-typeの環化産物を検出できない、griseorhodin前駆体は非還元であるなどの理由から、GrhEはActVIIと機能が異なる、もしくは、GrhEは不活性である。 以上から、grhEは隣接するACP gene grhCと共にclusterに組み込まれたがgriseorhodin生合成に必要ではないと思うと述べている。 --- http://hss.ulb.uni-bonn.de/2012/2790/2790.htm "Investigations on the early biosynthetic steps of griseorhodin A" (学位論文) grhE deletion mutantでもgriseorhodin A産生可能。 よってGrhEはgriseorhodin A生合成で有意な役割をしないようである。 Related Reference ACC Q54811 NITE Adria_00240 PmId PMID 9224566: Iterative type II polyketide synthases, cyclases and ketoreductases exhibit context-dependent behavior in the biosynthesis of linear and angular decapolyketides. (Chem Biol. , 1997) Curator's comment: Blast 21st, id36%, 6e-43 Streptomyces peucetius_dpsF Daunorubicin-doxorubicin polyketide synthase [DoBISCUIT]cyclase/dehydrase minimal PKS + KR + CYCをjadomycin, daunorubicin, tetracenomycinのgenesで構成し、そのplasmid発現株での産物を解析。 JadD, DpsFの両cyclasesはC-9で還元されたdecaketidesの位置特異的なfirst-ring cyclase/dehydrasesであることが示された。
- grhF (Griseo_00060, AF509565 5777-6580, +): putative phosphopantetheinyl transferase. 1.4 Other
  PMID 12323376: A gene cluster from a marine Streptomyces encoding the biosynthesis of the aromatic spiroketal polyketide griseorhodin A. (Chem Biol. , 2002) Curator's comment: griseorhodin A生合成gene clusterのクローニング、シークエンス、異種性発現。 GrhF: Phosphopantetheinyl transferase 配列解析のみ。 Family/Domain FD IPR008278 Curator's comment: [IPR008278] 4'-phosphopantetheinyl transferase (Domain) function; magnesium ion binding, holo-[acyl-carrier-protein] synthase activity
- grhG (Griseo_00070, AF509565 6920-8485, +): putative acyl-CoA carboxylase beta subunit. 5.1 general function
  PMID 12323376: A gene cluster from a marine Streptomyces encoding the biosynthesis of the aromatic spiroketal polyketide griseorhodin A. (Chem Biol. , 2002) Curator's comment: griseorhodin A生合成gene clusterのクローニング、シークエンス、異種性発現。 GrhG: Acetyl-CoA carboxylase 配列解析のみ。 Related Reference ACC O86517 PmId PMID 11526020: Role of an essential acyl coenzyme A carboxylase in the primary and secondary metabolism of Streptomyces coelicolor A3(2). (Appl Environ Microbiol. , 2001) PMID 12048195: Kinetic and structural analysis of a new group of Acyl-CoA carboxylases found in Streptomyces coelicolor A3(2). (J Biol Chem. , 2002) Curator's comment: Blast 14th, id77%, 0.0 Streptomyces coelicolor_SCO5535 Putative carboxyl transferase AccB --- [PMID:11526020](2001) 論文で示されているAL031124は、AL939124で置換されている。 このfragmentに含まれるcarboxyl transferaseはこのORFのみ。 周りの並びも論文のfigureに一致するので、論文中のAccBがこのentryに相当すると判断した。 propionyl-CoA carboxylase(PCC)のbeta subunit pccBを使って、accBE genesをクローニング。 異種性発現でacyl-CoA carboxylase (ACCase)活性を確認。 --- [PMID:12048195](2002) S.coelicolor由来の2つのacyl-CoA carboxylasesを精製されたcomponentで再構成。 新しいepsilon subunit(PccE, AccE)があると活性がとても良い。 propionyl-CoA carboxylase(PCC) complex: AccA2 + PccB + PccE acetyl-CoA carboxylase(ACC) complex: AccA2 + AccB + AccE ACCは基質特異性がゆるく、acetyl-, propionyl-, and butyryl-CoAへの特異性定数はほぼ同じ。 PCCはacetyl-CoAを基質として検出できないが、効率的にbutyryl- and propionyl-CoAをcarboxylateし、特にpropionyl-CoAを好んだ。 配列解析で、polyketide clustersと関連したcarboxyltransferase AccB homologuesのすぐ下流に、AccE epsilon subunit ho
- grhH (Griseo_00080, AF509565 8502-8843, +): hypothetical protein. 5.4 hypothetical protein
  PMID 12323376: A gene cluster from a marine Streptomyces encoding the biosynthesis of the aromatic spiroketal polyketide griseorhodin A. (Chem Biol. , 2002) PMID 19175308: Cleavage of four carbon-carbon bonds during biosynthesis of the griseorhodin a spiroketal pharmacophore. (J Am Chem Soc. , 2009) Curator's comment: [PMID:12323376](2002) griseorhodin A生合成gene clusterのクローニング、シークエンス、異種性発現。 GrhH: Unknown 詳細記載なし。 --- [PMID:19175308](2009) grhH mutantでもgriseorhodin A産生可能。
- grhI (Griseo_00090, AF509565 9055-9423, +): hypothetical protein. 5.4 hypothetical protein
  PMID 12323376: A gene cluster from a marine Streptomyces encoding the biosynthesis of the aromatic spiroketal polyketide griseorhodin A. (Chem Biol. , 2002) PMID 19175308: Cleavage of four carbon-carbon bonds during biosynthesis of the griseorhodin a spiroketal pharmacophore. (J Am Chem Soc. , 2009) Curator's comment: [PMID:12323376](2002) griseorhodin A生合成gene clusterのクローニング、シークエンス、異種性発現。 GrhI: Unknown DBに似ているタンパクなし。 --- [PMID:19175308](2009) grhI mutantでもgriseorhodin A産生可能。
- grhO1 (Griseo_00100, AF509565 9482-10885, +): putative oxidoreductase. 3.3 modification reduction
  PMID 12323376: A gene cluster from a marine Streptomyces encoding the biosynthesis of the aromatic spiroketal polyketide griseorhodin A. (Chem Biol. , 2002) PMID 19175308: Cleavage of four carbon-carbon bonds during biosynthesis of the griseorhodin a spiroketal pharmacophore. (J Am Chem Soc. , 2009) Curator's comment: [PMID:12323376](2002) griseorhodin A生合成gene clusterのクローニング、シークエンス、異種性発現。 grhO1: FAD-dependent oxygenase 配列解析のみ。Favorskii-typeのC-C再編成に関係するenterocin EncMなどを含むoxidoreductaseのグループと似ている。 --- [PMID:19175308](2009) grhO1: oxygenase with covalently bound FAD grhO1 deletion mutantで蓄積した中間体はとても不安定で解析できなかった。 環化されたtridecaketide中間体の3つのC-C結合切断のうちひとつを担う候補として挙げている。 Related Reference ACC Q9KHK2 NITE Enter_00130 PmId PMID 11893195: Mutational analysis of the enterocin favorskii biosynthetic rearrangement. (Org Lett. , 2002) PMID 15505225: EncM, a versatile enterocin biosynthetic enzyme involved in Favorskii oxidative rearrangement, aldol condensation, and heterocycle-forming reactions. (Proc Natl Acad Sci U S A. , 2004) PMID 17704772: Enzymatic total synthesis of enterocin polyketides. (Nat Chem Biol. , 2007) Curator's comment: Blast 119th, id32%, 2e-36 Streptomyces maritimus_encM Putative FAD-dependent oxygenase EncM --- [PMID: 11893195](2002) abstract S.maritimusのenterocin合成に関わるencMおよびencKの解析。 どちらのmutantも、enterocin産生が停止し、nonrearranged-、nonmethylated polyketideが蓄積。 これまでは、EncMがFavorskii-like rearrangement、EncKがO-methylationを触媒していると 考えられていたが、どちらのproductもFavorskii-like rearrangement
- grhO2 (Griseo_00110, AF509565 10944-11717, +): putative oxidoreductase. 5.1 general function
  PMID 12323376: A gene cluster from a marine Streptomyces encoding the biosynthesis of the aromatic spiroketal polyketide griseorhodin A. (Chem Biol. , 2002) PMID 19175308: Cleavage of four carbon-carbon bonds during biosynthesis of the griseorhodin a spiroketal pharmacophore. (J Am Chem Soc. , 2009) Curator's comment: [PMID:12323376](2002) griseorhodin A生合成gene clusterのクローニング、シークエンス、異種性発現。 grhO2: 2-Oxoacyl-ACP reductase 配列解析のみ。 short chain dehydrogenase/reductase (SDR) familyのタンパクに似ている。 GrhO2のclosest homolog MtmTII は機能不明。 環化前のC19 ketoreductionを触媒する候補として、GrhO2, GrhO10, GrhTが挙げられている。 --- [PMID:19175308](2009) grhO2: ketoreductase grhO2 mutantでもgriseorhodin A産生可能。 Related Reference ACC P50205 PmId PMID 7582015: ( , ) Curator's comment: Blast 301st, id37%, 5e-28 Rhizobium meliloti_phbB Acetoacetyl-CoA reductase(EC 1.1.1.36) (R)-3-hydroxyacyl-CoA + NADP+ = 3-oxoacyl-CoA + NADPH. E. coli に3genes; beta-ketothiolase (phaA, phbA), acetoacetyl-CoA reductase (phaB, phbB), PHB-synthase (phaC, phbC)の導入でpolyhydroxyalkanoate生成。
- grhO3 (Griseo_00120, AF509565 11774-13024, +): putative cytochrome P450. epoxidation; 3.3 modification reduction
  PMID 12323376: A gene cluster from a marine Streptomyces encoding the biosynthesis of the aromatic spiroketal polyketide griseorhodin A. (Chem Biol. , 2002) PMID 19175308: Cleavage of four carbon-carbon bonds during biosynthesis of the griseorhodin a spiroketal pharmacophore. (J Am Chem Soc. , 2009) Curator's comment: [PMID:12323376](2002) griseorhodin A生合成gene clusterのクローニング、シークエンス、異種性発現。 GrhO3: Cytochrome P450 配列解析のみ。 grhO3 and grhO4によってコードされるputative P450/ferredoxin pairがepoxide形成するようだと提唱。 -- [PMID:19175308](2009) grhO3: cytochrome P450 grhO7 or grhO3 deletion mutantはdideoxygriseorhodin Cを蓄積。 dideoxygriseorhodin Cは、epoxide部分のないgriseorhodin A。 よってGrhO7 と GrhO3はepoxidation形成に一緒に関与する。 この結果から2つのepoxidation機構を提唱。 1)GrhO3とGrhO7は複合体を形成し、olefinic中間体(二重結合あり)を介してdideoxygriseorhodin Cをepoxidizeする。 2)GrhO3が単結合からepoxideを直接生成し、GrhO7は消去的副反応から生じるolefinic shunt産物の還元的再利用を担う。 Related Reference ACC B3XWK3 PmId PMID 18640605: Increase in pladienolide D production rate using a Streptomyces strain overexpressing a cytochrome P450 gene. (J Biosci Bioeng. , 2008) Curator's comment: Blast 12th, id53%, 1e-109 Streptomyces sp. A-1544_psmA Cytochrome P450 monooxygenase Pladienolide Bの16-hydroxylated derivativeであるpladienolide D産生を促進するための株Streptomyces bungoensis A-1544から分離したpladienolide B 16-hydroxylase PsmA。 PsmAの過剰発現で15倍のpladienolide Dを得た。 ferredoxin_psmBが一緒でないと変換率はぐっと低くなる。 ACC Q9EW92 NITE Pimar_00180 PmId PMID 15228385: Characterization of the polyene macrolide P450 epoxidase from Streptomyces natale
- grhO4 (Griseo_00130, AF509565 13031-13234, +): putative ferredoxin. 4.5 electron carrier
  PMID 12323376: A gene cluster from a marine Streptomyces encoding the biosynthesis of the aromatic spiroketal polyketide griseorhodin A. (Chem Biol. , 2002) Curator's comment: griseorhodin A生合成gene clusterのクローニング、シークエンス、異種性発現。 GrhO4: Ferredoxin 配列解析のみ。 grhO3によってコードされるCYP450と共にepoxidationに関与すると提唱されている。 Related Reference ACC B3XWK4 PmId PMID 18640605: Increase in pladienolide D production rate using a Streptomyces strain overexpressing a cytochrome P450 gene. (J Biosci Bioeng. , 2008) Curator's comment: Blast 2nd, id65%, 2e-19 Streptomyces sp. A-1544_psmB Ferredoxin Streptomyces sp. A-1544にpladienolide B 16-hydroxylaseをエンコードするpsmAを過剰発現させると、pladienolide B より pladienolide Dへの変換が15倍高くなることを示している。また、この変換にはpsmAの下流のferredoxinをエンコードすると予想されるpsmBの産物が必要であることが示されている。
- grhJ (Griseo_00140, AF509565 13473-14360, +): putative acetyltransferase. 3.4 other modification
  PMID 12323376: A gene cluster from a marine Streptomyces encoding the biosynthesis of the aromatic spiroketal polyketide griseorhodin A. (Chem Biol. , 2002) PMID 19175308: Cleavage of four carbon-carbon bonds during biosynthesis of the griseorhodin a spiroketal pharmacophore. (J Am Chem Soc. , 2009) Curator's comment: [PMID: 12323376](2002) griseorhodin A生合成gene clusterのクローニング、シークエンス、異種性発現。 GrhJ: Unknown 配列解析のみ。 -- [PMID: 19175308](2009) grhJ: GCN5-related N-acetyltransferase family このfamilyのタンパクはtype I PKSでacetyl starter unitsを取り込むのに使用されることがある。 grhJ mutant KR42は主にcompound9(lenticulone)を蓄積。 よってGrhJはGrhO6と共にspiroketal形成の最終段階を触媒すると示唆された。 lenticuloneの他にC25H16O11のpolyketideがLC-HRMSで観察された。 この化合物はGrhO6 mutantでは検出されず、lenticuloneよりCとOがひとつずつ少ない。 これは仮定上の切断産物7,8-dideoxy-6-oxygroseorhodin Cに一致しうる。 しかしNMRでの完全な特徴づけのためには産生量が少な過ぎて構造確認できていない。 Family/Domain FD IPR000182 Curator's comment: [IPR000182] GCN5-related N-acetyltransferase (Domain) function; N-acetyltransferase activity
- grhO5 (Griseo_00150, AF509565 14492-16105, +): putative oxidoreductase. 3.3 modification reduction
  PMID 12323376: A gene cluster from a marine Streptomyces encoding the biosynthesis of the aromatic spiroketal polyketide griseorhodin A. (Chem Biol. , 2002) PMID 17625850: Biosynthesis of pentangular polyphenols: deductions from the benastatin and griseorhodin pathways. (J Am Chem Soc. , 2007) Curator's comment: [PMID:12323376](2002) griseorhodin A生合成gene clusterのクローニング、シークエンス、異種性発現。 GrhO5: FAD-dependent monooxygenase 配列解析のみ。 -- [PMID:17625850](2007) grhO5 deletion mutantはgriseorhodin A非産生、collinone蓄積。 collinoneはpentangular pathwayの中間体で、高度に酸素添加されているが、griseorhodinより炭素が2つ多い。 よってoxygenase GrhO5はユニークなepoxyspiroketal部分の生成でカギとなる酵素であり、引き続くC-C結合切断ステップのひとつを触媒するかもしれない。 Related Reference ACC Q8KSX1 NITE Griseo_00210 Curator's comment: Blast 4th, id46%, 1e-103 grh cluster内homolog grhO8 ACC Q8KSX0 NITE Griseo_00220 Curator's comment: Blast 16th, id44%, 1e-100 grh cluster内homolog grhO9 ACC Q2PWU9 PmId PMID 8830701: ( , ) Curator's comment: Blast 28th, id45%, 5e-97 Burkholderia sp. DNT_dntB 4-methyl-5-nitrocatechol monooxygenase -- [PMID:8830701](1996) 4-methyl-5-nitrocatechol → 2-hydroxy-5-methylquinoneへのNO2基を除去を伴う変換を触媒する4-methyl-5-nitrocatechol monooxygenase DntBタンパクの分離、精製、シークエンス、活性測定。 -- [PMID:16751499](2006) DntBは基質幅が狭いが、他の基質も受け入れるDntB M22L/L380Iを形成して活性をwildと比較している。 4-Methyl-5-nitrocatechol, 4-nitrocatechol, 4-nitrophenol, 3-methyl-4-nitrophenol を基質とした初速度測定をしている。 ACC Q9L4Y1 NITE Ello_00070 PmId PMID 11325225: Cloning, sequencing, and heterologous expression of the elmGHIJ genes involved
- grhR3 (Griseo_00160, AF509565 16679-16161, -): putative MarR family transcriptional regulator. 4.1 transcriptional regulator
  note: MarR family
  PMID 12323376: A gene cluster from a marine Streptomyces encoding the biosynthesis of the aromatic spiroketal polyketide griseorhodin A. (Chem Biol. , 2002) Curator's comment: griseorhodin A生合成gene clusterのクローニング、シークエンス、異種性発現。 GrhR3: MarR family regulatory protein 配列解析のみ。 GrhR3はMarR familyのtranscriptional repressorsに高い相同性あり。 抵抗性調節の類似機能を持ち、transporter候補遺伝子grhKの上流に結合する可能性あり。 Family/Domain FD IPR000835 Curator's comment: [IPR000835] HTH transcriptional regulator, MarR (Family) function; sequence-specific DNA binding transcription factor activity only PROSITE hit
- grhO6 (Griseo_00170, AF509565 16851-18413, +): putative oxidoreductase. final C-C bond cleavage; 3.3 modification reduction
  PMID 12323376: A gene cluster from a marine Streptomyces encoding the biosynthesis of the aromatic spiroketal polyketide griseorhodin A. (Chem Biol. , 2002) PMID 19175308: Cleavage of four carbon-carbon bonds during biosynthesis of the griseorhodin a spiroketal pharmacophore. (J Am Chem Soc. , 2009) Curator's comment: [PMID: 12323376](2002) griseorhodin A生合成gene clusterのクローニング、シークエンス、異種性発現。 GrhO6 : FAD-dependent monooxygenase 配列解析。mithramycin生合成の際にC-C結合を切断するためBaeyer-Villiger-typeのketone→ester変換を実施するMtmOIVに似ている。 griseorhodinのspiroketal形成にはC-C結合切断が必須なので、GrhO6はこの部分の生成で重要な役割をしうる。 -- [PMID: 19175308](2009) grhO6: FAD-dependent oxygenase アーチファクトを防ぐためメタノールを使用しない方法で検出すると、grhO6 mutantではC26H16O12のcompound9(lenticulone)を蓄積。これはgriseorhodin AよりCが1つ多い。 この化合物を、NMR、carbon and proton chemical shiftsとheteronuclear multiple bond correlationの相関、HR-ESI-MS/MSなどで解析し、最後のC-C結合切断方法としてGrhO6が作用する2経路を提唱している。 Related Reference ACC Q58PK7 PmId PMID 16148009: Ablation of the otcC gene encoding a post-polyketide hydroxylase from the oxytetracyline biosynthetic pathway in Streptomyces rimosus results in novel polyketides with altered chain length. (J Biol Chem. , 2005) Curator's comment: Blast 12th, id44%, 2e-97 Streptomyces rimosus_otcC Anhydrotetracycline oxygenase otcC 遺伝子がpolyketide backboneの生合成後、anthracycline structureのC-6位をhydroxyl化するanhydrotetracycline oxygenase をエンコードしていること、また、otcC破壊株では新規のC-17 polyketide が生じることから、otcC遺伝子産物が無いことによりOxytetracycline (OTC)の“minimal”polyketide synthaseに影響を及ぼすことが示されている。 ACC 
- grhO7 (Griseo_00180, AF509565 18609-19586, +): putative oxidoreductase. 3.3 modification reduction
  PMID 12323376: A gene cluster from a marine Streptomyces encoding the biosynthesis of the aromatic spiroketal polyketide griseorhodin A. (Chem Biol. , 2002) PMID 19175308: Cleavage of four carbon-carbon bonds during biosynthesis of the griseorhodin a spiroketal pharmacophore. (J Am Chem Soc. , 2009) Curator's comment: [PMID:12323376](2002) griseorhodin A生合成gene clusterのクローニング、シークエンス、異種性発現。 GrhO7: NADPH:quinone oxidoreductase 配列解析のみ。 --- [PMID:19175308](2009) grhO7: NADPH:quinone oxidoreductase grhO7 or grhO3 deletion mutantはdideoxygriseorhodin Cを蓄積。 dideoxygriseorhodin Cは、epoxide部分のないgriseorhodin A。 よってGrhO7 と GrhO3はepoxidation形成に一緒に関与する。 この結果から2つのepoxidation機構を提唱。 1)GrhO3とGrhO7は複合体を形成し、olefinic中間体(二重結合あり)を介してdideoxygriseorhodin Cをepoxidizeする。 2)GrhO3が単結合からepoxideを直接生成し、GrhO7は消去的副反応から生じるolefinic shunt産物の還元的再利用を担う。 Related Reference ACC Q53927 NITE Actino_00040 PmId PMID 7929165: DNA sequence and functions of the actVI region of the actinorhodin biosynthetic gene cluster of Streptomyces coelicolor A3(2). (J Biol Chem. , 1994) PMID 10805574: Chemical characterisation of disruptants of the Streptomyces coelicolor A3(2) actVI genes involved in actinorhodin biosynthesis. (J Antibiot (Tokyo). , 2000) Curator's comment: Blast 14th, 43%, 1e-53 Streptomyces coelicolor_actVI-ORF2 ORF2 protein [DoBISCUIT]putative oxidoreductase --- [PMID: 7929165](1994) actinorhodin biosynthetic gene clusterのactVI regionに関する報告。 ORF2: Alcohol dehydrogenase ORF2の挿入不活化でactinorhodin合成欠損。 ORF2とORF4の産物は似ている。 